# References for The Pyrrole-2-Carboxamide Derivative-Anion Transporter (P2C-AT) Family (TC 2.B.94)

Roy, N.J., P.L. Pujari, and P. Talukdar. (2023). Bimodal structural tuning of pyrrole-2-carboxamide-based transmembrane ion transport systems. Org Biomol Chem 21: 3323-3329.